SCO1 (SGD:S000000241)
GO-CAM causal activity model. Organism: Saccharomyces cerevisiae S288C.

Annotated activities:
- SCO1 has copper ion binding [PMID 11546815]
- SCO1 acts in mitochondrial respiratory chain complex IV assembly [PMID 10854440]
- SCO1 acts in cell redox homeostasis [PMID 30593977]
- SCO1 acts in cellular response to oxidative stress [PMID 30593977]
Other statements:
- SCO1 (located in mitochondrial inner membrane) [PMID 1944230]
- SCO1 (located in mitochondrion) [PMID 16823961]